RHEA:22612: (S)-citramalyl-CoA lyase

Enzyme classification: EC 4.1.3.25, (S)-citramalyl-CoA lyase
Equation: (3S)-citramalyl-CoA = pyruvate + acetyl-CoA
Left side:
- (3S)-citramalyl-CoA [(3S)-citramalyl-CoA(5−)]: CHEBI:58668; formula C26H37N7O20P3S, charge -5; SMILES CC(C)(COP(=O)([O-])OP(=O)([O-])OC[C@H]1O[C@@H](n2cnc3c(N)ncnc32)[C@H](O)[C@@H]1OP(=O)([O-])[O-])[C@@H](O)C(=O)NCCC(=O)NCCSC(=O)C[C@](C)(O)C(=O)[O-]
Right side:
- pyruvate: CHEBI:15361; formula C3H3O3, charge -1; SMILES CC(=O)C(=O)[O-]
- acetyl-CoA [acetyl-CoA(4−)]: CHEBI:57288; formula C23H34N7O17P3S, charge -4; SMILES CC(=O)SCCNC(=O)CCNC(=O)[C@H](O)C(C)(C)COP(=O)([O-])OP(=O)([O-])OC[C@H]1O[C@@H](n2cnc3c(N)ncnc32)[C@H](O)[C@@H]1OP(=O)([O-])[O-]
Reaction SMILES (left to right): CC(C)(COP(=O)([O-])OP(=O)([O-])OC[C@H]1O[C@@H](N2C=NC3=C2N=CN=C3N)[C@H](O)[C@@H]1OP(=O)([O-])[O-])[C@@H](O)C(=O)NCCC(=O)NCCSC(=O)C[C@](C)(O)C(=O)[O-]>>CC(=O)C(=O)[O-].CC(=O)SCCNC(=O)CCNC(=O)[C@H](O)C(C)(C)COP(=O)([O-])OP(=O)([O-])OC[C@H]1O[C@@H](N2C=NC3=C2N=CN=C3N)[C@H](O)[C@@H]1OP(=O)([O-])[O-]
Status: approved, chemically balanced.
Gene Ontology function: GO:0047777 (S)-citramalyl-CoA lyase activity
Cross-references: MetaCyc CITRAMALYL-COA-LYASE-RXN; KEGG R00237

Enzymes curated in Swiss-Prot (6 proteins, 6 organisms):
- Cereibacter sphaeroides (strain ATCC 17023 / DSM 158 / JCM 6121 / CCUG 31486 / LMG 2827 / NBRC 12203 / NCIMB 8253 / ATH 2.4.1.) (Rhodobacter sphaeroides): mcl1, L-malyl-CoA/beta-methylmalyl-CoA lyase (Q3J5L6; experimental; PMID:24206647)
- Chloroflexus aurantiacus: mcl, Malyl-CoA/beta-methylmalyl-CoA/citramalyl-CoA lyase (S5N020; experimental; PMID:12374834)
- Homo sapiens (Human): CLYBL, Citramalyl-CoA lyase, mitochondrial (Q8N0X4; experimental; PMID:29056341)
- Chloroflexus aurantiacus (strain ATCC 29366 / DSM 635 / J-10-fl): mclA, Malyl-CoA/beta-methylmalyl-CoA/citramalyl-CoA lyase (A9WC35)
- Mus musculus (Mouse): Clybl, Citramalyl-CoA lyase, mitochondrial (Q8R4N0; by similarity)
- Rattus norvegicus (Rat): Clybl, Citramalyl-CoA lyase, mitochondrial (Q5I0K3; by similarity)

Literature: PMID:4284209, PMID:29056341, PMID:923590, PMID:17259315
